Drug: Phenylbutazone sodium
KEGG drug D08364
Also called: Ambene (TN)

Properties:
* Formula: C19H19N2O2. Na
* Exact mass: 330.1344
* Mol weight: 330.36

Efficacy:
* Analgesic, Anti-inflammatory, Antipyretic, Antirheumatic, COX inhibitor

Targets:
* PTGS1 (COX1)
* PTGS2 (COX2)

Pathways of the targets:
* Arachidonic acid metabolism (hsa00590)

Interactions:
* CYP inhibition: CYP2C9

Class:
* Anti-inflammatory
* DG01504  Nonsteroidal anti-inflammatory drug (NSAID)
* DG01947  Anti-inflammatory drug, pyrazolone
* DG01949  Anti-inflammatory drug, phenylbutazone
* Metabolizing enzyme inhibitor
* DG01643  CYP2C9 inhibitor

Classification:
* Anatomical Therapeutic Chemical (ATC) classification > M MUSCULO-SKELETAL SYSTEM > M01 ANTIINFLAMMATORY AND ANTIRHEUMATIC PRODUCTS > M01A ANTIINFLAMMATORY AND ANTIRHEUMATIC PRODUCTS, NON-STEROIDS > M01AA Butylpyrazolidines > M01AA01 Phenylbutazone
* Anatomical Therapeutic Chemical (ATC) classification > M MUSCULO-SKELETAL SYSTEM > M02 TOPICAL PRODUCTS FOR JOINT AND MUSCULAR PAIN > M02A TOPICAL PRODUCTS FOR JOINT AND MUSCULAR PAIN > M02AA Antiinflammatory preparations, non-steroids for topical use > M02AA01 Phenylbutazone
* Drug groups > Anti-inflammatory > DG01504  Nonsteroidal anti-inflammatory drug (NSAID) > DG01947  Anti-inflammatory drug, pyrazolone > DG01949  Anti-inflammatory drug, phenylbutazone > DG00745  Phenylbutazone
* Drug groups > Metabolizing enzyme inhibitor > DG01643  CYP2C9 inhibitor > DG00745  Phenylbutazone
* Target-based classification of drugs > Enzymes > Oxidoreductases (EC1) > Prostaglandin synthase > PTGS1 (COX1)
* Target-based classification of drugs > Enzymes > Oxidoreductases (EC1) > Prostaglandin synthase > PTGS2 (COX2)
* Drug metabolizing enzymes and transporters [br08309.html] > Drug metabolizing enzymes

Comment:
* Pyrazolon derivative
* ATC code: M01AA01 M02AA01
* Chemical structure group: DG00745

Cross-references:
* CAS: 129-18-0
* PubChem: 96025050
* NIKKAJI: J57.832K
